Organism: Homo sapiens

Receptors in cell-cell communication lists:
FGFR1 (Fibroblast growth factor receptor 1): listed by Baccin 2019 (via LIANA), CellCall (via LIANA), CellChatDB (via LIANA), CellChatDB v2, CellPhoneDB (via LIANA), CellTalkDB, Cellinker (via LIANA), ConnectomeDB2025, EMBRACE (via LIANA), ICELLNET v2, LIANA consensus, LRdb, NicheNet v1, NicheNet v2, OmniPath ligrecextra, Pavlicev 2017, Qiao 2014, Ramilowski 2015, connectomeDB2020, iTALK; FGF signalling; secreted signaling; Growth factor: FGF family; secreted ligand; literature supported; stimulation; growth factor; PMID 4393358, 25772309, 16597617, 22442730
FGFR4 (Fibroblast growth factor receptor 4): listed by Baccin 2019 (via LIANA), CellCall (via LIANA), CellChatDB (via LIANA), CellChatDB v2, CellTalkDB, Cellinker (via LIANA), ConnectomeDB2025, EMBRACE (via LIANA), Guide to Pharmacology (via LIANA), ICELLNET v2, LIANA consensus, LRdb, NicheNet v1, NicheNet v2, OmniPath ligrecextra, Pavlicev 2017, Qiao 2014, Ramilowski 2015, connectomeDB2020, iTALK; FGF signalling; secreted signaling; Growth factor: FGF family; secreted ligand; literature supported; stimulation; growth factor; PMID 4393358, 25772309, 16597617, 14730967, 10525310, 31529503, 22442730, 19706524
FGFR2 (Fibroblast growth factor receptor 2): listed by Baccin 2019 (via LIANA), CellCall (via LIANA), CellChatDB (via LIANA), CellChatDB v2, CellTalkDB, ConnectomeDB2025, EMBRACE (via LIANA), ICELLNET v2, LIANA consensus, LRdb, NicheNet v1, NicheNet v2, OmniPath ligrecextra, Pavlicev 2017, Ramilowski 2015, connectomeDB2020, iTALK; FGF signalling; secreted signaling; Growth factor: FGF family; secreted ligand; literature supported; stimulation; growth factor; PMID 4393358, 25772309, 16597617
FGFR3 (Fibroblast growth factor receptor 3): listed by Baccin 2019 (via LIANA), CellCall (via LIANA), CellChatDB (via LIANA), CellChatDB v2, CellTalkDB, ConnectomeDB2025, EMBRACE (via LIANA), ICELLNET v2, LIANA consensus, LRdb, NicheNet v1, NicheNet v2, OmniPath ligrecextra, Pavlicev 2017, Ramilowski 2015, connectomeDB2020, iTALK; FGF signalling; secreted signaling; Growth factor: FGF family; secreted ligand; literature supported; stimulation; growth factor; PMID 4393358, 25772309, 16597617
KLB (Beta-klotho): listed by Baccin 2019 (via LIANA), CellTalkDB, ConnectomeDB2025, EMBRACE (via LIANA), LIANA consensus, LRdb, NicheNet v2, OmniPath ligrecextra, Ramilowski 2015, connectomeDB2020, iTALK; secreted ligand; inferred from the human pair; literature supported; growth factor; PMID 22442730, 30944224
FGFR4+KLB: listed by CellPhoneDB v5; Signaling by Fibroblast growth factor; ligand-receptor; PMID 25772309
PIK3CB (Phosphatidylinositol 4,5-bisphosphate 3-kinase catalytic subunit beta isoform): listed by NicheNet v1; predicted

Ligand: FGF19
Protein name: Fibroblast growth factor 19